MNXR136352: fatty-acid--CoA ligase (Iso-C17:0)

Reaction: diphosphate + AMP + Iso-C17:0 CoA = ATP + CoA + fa11
Not balanced or not checked.
EC numbers: 6.2.1.3 (long-chain-fatty-acid--CoA ligase)

The same reaction in each source database:
- ModelSEED rxn10409 (fatty-acid--CoA ligase (Iso-C17:0); FACOAL170(ISO)): ATP + CoA + fa11 = PPi + AMP + Iso-C17:0 CoA
